Pathway figure: Vanillin production pathway from a Beta-O-4 middle unit of lignin during alkaline aerobic oxidation.39–41
Paper: Elimination mechanism of vanillin from non-phenolic β-O-4-type terminals formed in guaiacyl lignin: a combined kinetic and theoretical study. Yuki Hirano, et al. RSC Adv. 2025 Oct 30;15(49). PMC12573767, S1

Caption: Vanillin production pathway from a β-O-4 middle unit of lignin during alkaline aerobic oxidation.39–41
